Candidate Homo sapiens genes, from OCR of the figure and alias matching: FES, ISCU, NFS1, NUBPL, BOLA3, NFU1, GLRX5

Caption: A general scheme for biogenesis of Fe-S clusters in mammalian cells. (A) NFS1 is a cysteine desulfurase that forms a dimer to which monomers of the primary scaffold protein ISCU bind near the top and bottom of the complex. In eukaryotes, ISD11 is an obligate binding partner for NFS1. NFS1 also binds the cofactor pyridoxal phosphate (not shown). Structural and biochemical studies suggest that frataxin forms part of the initial Fe-S cluster biogenesis complex, potentially occupying a pocket between NFS1 and ISCU. NFS1 donates inorganic sulfur, and cysteines from ISCU provide the sulfur ligands that directly bind iron in the nascent Fe-S cluster. A highly reduced protein such as ferredoxin probably provides needed electrons. (B) Once the Fe-S cluster is assembled, it must be transferred to recipient proteins. Work in bacteria and yeast model systems suggests that a dedicated chaperone–co-chaperone pair of proteins participates in cluster transfer from the primary scaffold, ISCU, to recipient Fe-S proteins. The co-chaperone is known to be HSC20 (a DNAJ protein), whereas the chaperone is an HSP70 homolog that has not yet been clearly identified in mammalian cells. The role of a putative HSC70 protein is proposed here. HSC20 binds ISCU, and the HSC20-ISCU complex probably then binds to its HSC70 partner through two different binding sites: HSC20 contacts the N-terminus of HSC70 and its binding partner, ISCU, binds to the C-terminal substrate-binding domain region of HSC70. The J domain region of HSC20 contains three residues [His (H) Pro (P) and Asp (D); HPD] that activate the ATPase activity of HSC70. Upon activation, a conformational change is proposed to occur in the substrate-binding domain of HSC70 that affects bound ISCU, resulting in extrusion of a peptide containing the residues LPPVK from the ISCU globular protein. The LPPVK peptide then binds to a groove in the substrate-binding domain of HSC70, which consolidates or perhaps further enhances the conformational change in ISCU, which might convert it to a conformation that facilitates donation of its cluster to recipient proteins. In this model, HSC20 helps protect the vulnerable Fe-S cluster bound to ISCU as it dissociates from the multimeric assembly complex, and HSC20 then escorts ISCU to form a trimeric complex with HSC70. The consumption of ATP probably provides a powerful impetus to drive conformational changes of ISCU and the substrate-binding domain of HSC70; these changes might facilitate release of the Fe-S cluster from ISCU. By capturing the energy released by ATP hydrolysis and coupling it to conformational changes, the chaperone–co-chaperone pair help the Fe-S cluster to reach its target proteins. Target proteins could include some direct targets, or proteins such as NFU1, BOLA3, NUBPL or GLRX5 that might function as intermediary scaffolds that then donate Fe-S clusters to specific subsets of recipient proteins. (C) Mutations in proteins acting at different points in the biogenesis pathway cause diseases with markedly different phenotypes (described in ).
Paper: Biogenesis of iron-sulfur clusters in mammalian cells: new insights and relevance to human disease. Tracey A. Rouault. Dis Model Mech. 2012 Mar;5(2):155-164. PMC3291637, F1
Pathway figure: General scheme for biogenesis of Fe-S clusters in mammalian cells
